AhR signaling pathways
Drug-Induced Glucose Metabolism Disorders: Role of Aryl Hydrocarbon Receptor. Alevtina Y. Grishanova, et al. J Xenobiot. 2025 Dec;15(6). PMC12733404, F2

AhR signaling pathways. In its unliganded state, AhR is located in the cytosol in a complex with two HSP90s, chaperones (XAP-2), the cochaperone p23, and other partners, as well as the tyrosine kinase c-Src. A ligand-binding changes AhR’s conformation, the complex dissociates, and AhR translocates to the nucleus, where it forms a dimer with ARNT (canonical pathway) or (non-canonical pathway) with non-ARNT partner proteins such as KLF6, NF-κB, pRb, or nuclear receptors (e.g., ERα). The dimer binds to XRE or NC-XRE in DNA and induces transcription of AhR target genes. In nongenomic signaling AhR dissociated from the c-Src complex and AhR can interact with epidermal growth factor receptor (EGFR) involved in focal adhesion kinase FAK pathway and mitogen-activated protein kinase (MAPK) pathways. ARNT, aryl hydrocarbon receptor nuclear translocator; CYP, cytochrome P450; ENO1, alpha-enolase; ERα, Estrogen receptor alpha; Fgf21, fibroblast growth factor 21; GLUT, glucose transporter; HSP90, heat shock proteins 90; KLF6, transcription factor Krüppel-like factor 6; NC-XRE, nonconsensus XRE; NF-κB, transcription factors of the nuclear factor kappa B family; PPARα, peroxisome proliferator-activated receptor α; pRb, retinoblastoma protein; XAP-2, hepatitis B virus X-associated protein 2; XRE, a xenobiotic-responsive element

Candidate Homo sapiens genes, from OCR of the figure and alias matching: AHR, PAH, EGFR, ARNT, AHRR, PPARA, CYP1B1, FGF21, ENO1, CYP1A1, CCL1
